MNXR164081: ecdysone 20-monooxygenase

Reaction: ecdysone + a reduced flavin + O2 = an oxidized flavin + 20-hydroxyecdysone + H2O
Not balanced or not checked.
EC numbers: 1.14.99.22 (ecdysone 20-monooxygenase)

The same reaction in each source database:
- MetaCyc RXN-18800: ecdysone + a reduced [NADPH-hemoprotein reductase] + dioxygen => 20-hydroxyecdysone + an oxidized [NADPH-hemoprotein reductase] + H2O
